Organism: Campylobacter jejuni subsp. jejuni serotype O:6 (strain 81116 / NCTC 11828)

Sub-pathway: N-acetyl-alpha-D-glucosamine 1-phosphate from alpha-D-glucosamine 6-phosphate (route II)
Step 2 of 2: Bifunctional protein GlmU, gene glmU (C8J_0768), UniProt A8FLN0, EC 2.7.7.23, 2.3.1.157
  alpha-D-glucosamine 1-phosphate + acetyl-CoA = N-acetyl-alpha-D-glucosamine 1-phosphate + CoA + H(+) [RHEA:13725]
  N-acetyl-alpha-D-glucosamine 1-phosphate + UTP + H(+) = UDP-N-acetyl-alpha-D-glucosamine + diphosphate [RHEA:13509]
  Cofactors: Mg(2+)
  Location: Cytoplasm
  Evidence for the pathway: by sequence model

Sub-pathway: UDP-N-acetyl-alpha-D-glucosamine from N-acetyl-alpha-D-glucosamine 1-phosphate
Step 1 of 1: Bifunctional protein GlmU, gene glmU (C8J_0768), UniProt A8FLN0, EC 2.7.7.23, 2.3.1.157
  alpha-D-glucosamine 1-phosphate + acetyl-CoA = N-acetyl-alpha-D-glucosamine 1-phosphate + CoA + H(+) [RHEA:13725]
  N-acetyl-alpha-D-glucosamine 1-phosphate + UTP + H(+) = UDP-N-acetyl-alpha-D-glucosamine + diphosphate [RHEA:13509]
  Cofactors: Mg(2+)
  Location: Cytoplasm
  Function: Catalyzes the last two sequential reactions in the de novo biosynthetic pathway for UDP-N-acetylglucosamine (UDP-GlcNAc). The C-terminal domain catalyzes the transfer of acetyl group from acetyl coenzyme A to glucosamine-1-phosphate (GlcN-1-P) to produce N-acetylglucosamine-1-phosphate (GlcNAc-1-P), which is converted into UDP-GlcNAc by the transfer of uridine 5-monophosphate (from uridine 5-triphosphate), a reaction catalyzed by the N-terminal domain.
  Evidence for the pathway: by sequence model

Pathway: UDP-N-acetyl-alpha-D-glucosamine biosynthesis (nucleotide-sugar biosynthesis) in Campylobacter jejuni subsp. jejuni serotype O:6 (strain 81116 / NCTC 11828).
